# translation initiation factor 3 subunit G
KEGG ortholog K03248
Symbol: EIF3G

Functional classification
- KEGG Orthology (KO) > Brite Hierarchies > Protein families: genetic information processing > Translation factors
- Translation factors > Eukaryotic type > Initiation factors > eIF-3

Genes in model organisms
- Homo sapiens (human): EIF3G
- Mus musculus (house mouse): Eif3g
- Drosophila melanogaster (fruit fly): eIF3g2, eIF3g1
- Caenorhabditis elegans (nematode): eif-3.G
- Saccharomyces cerevisiae (budding yeast): TIF35
- Arabidopsis thaliana (thale cress): EIF3G1, EIF3G2
- Rattus norvegicus (rat): Eif3g
- Danio rerio (zebrafish): eif3g
- Schizosaccharomyces pombe (fission yeast): tif307
- Oryza sativa japonica (Japanese rice): 4330962, 4330963

Cross-references
- GO: 0003743

References
- Hershey JW et al. Conservation and diversity in the structure of translation initiation factor EIF3 from humans and yeast. Biochimie 78:903-7 (1996) PMID:9150866
- Hanachi P et al. Characterization of the p33 subunit of eukaryotic translation initiation factor-3 from Saccharomyces cerevisiae. J Biol Chem 274:8546-53 (1999) doi:10.1074/jbc.274.13.8546
